The aromatic amino acid (AAA) biosynthetic pathway of plants and microorganisms is tightly regulated
X-ray scattering studies of protein structural dynamics. Steve P. Meisburger, et al. Chem Rev. ;117(12):7615-7672. PMC5562295, F2

The aromatic amino acid (AAA) biosynthetic pathway of plants and microorganisms is tightly regulated. The many regulated enzymes (black dotted lines) all share a common trait in that they are located at junction points within the pathway. All three AAAs originate from chorismate, synthesized via the shikimate pathway (blue). Phenylalanine and tyrosine are then formed from a branching pathway that begins with chorismate mutase (orange), while tryptophan is synthesized from a pathway beginning with anthranilate synthase (green).

Automatic matches of the figure's words to Homo sapiens gene names (unchecked): PAEP
